# galanin(2-11)
Type: peptide

Targets:
GAL1 receptor [GALR1] (agonist; pKi 5.3; human; PMID 15944002)
GAL1 receptor [GALR1] (agonist; pIC50 6.1; human; PMID 11481429)
GAL2 receptor [Galr2] (agonist; pIC50 8.8; rat; PMID 11481429)
GAL2 receptor [GALR2] (agonist; pKi 7.8; human; PMID 19467704)
GAL2 receptor [Galr2] (agonist; pKi 7.1; rat; PMID 15944007)
GAL3 receptor [Galr3] (agonist; pKi 6.6; rat; PMID 15944007)
GAL3 receptor [GALR3] (agonist; pKi 6.7; human; PMID 19467704)